MNXR168064: reaction in the MetaNetX namespace

Reaction: (3R)-hydroxyhexanoyl-[ACP] = (2E)-hexenoyl-[ACP] + H2O
Not balanced or not checked.
Compounds:
- (3R)-hydroxyhexanoyl-[ACP] (MNXM1091241; rheaG:9630)
- (2E)-hexenoyl-[ACP] (MNXM1091242; rheaG:9631)
- H2O (WATER; mnx:WATER), H2O, charge 0, SMILES [H]O[H]

The same reaction in each source database:
- Rhea 41828: (3R)-hydroxyhexanoyl-[ACP] = (2E)-hexenoyl-[ACP] + H2O
